Organism: Sus scrofa (Pig)

Sub-pathway: D-glucuronate from myo-inositol
Step 1 of 1: Inositol oxygenase, gene MIOX, UniProt Q8WN98, EC 1.13.99.1
  myo-inositol + O2 = D-glucuronate + H2O + H(+) [RHEA:23696]
  Cofactors: Fe cation
  Location: Cytoplasm

Pathway: myo-inositol degradation into D-glucuronate (polyol metabolism) in Sus scrofa (Pig).
